TXNL4A
Organism: Homo sapiens

Complexes listed under this subunit:
1. PQBP1 x4, TXNL4A x4 [PDB; PDB:4bwq]
2. CD2BP2 x3, TXNL4A x3 [PDB; PDB:1syx]
3. PQBP1 x2, CD2BP2 x2, TXNL4A x2 [PDB; PDB:4bws]
4. HT_DM_Cluster185: TXNL4A, CD109, TXNL4B [Compleat; PMID 22036573]